Curated chemical-gene interactions, Comparative Toxicogenomics Database
Organism: Homo sapiens

The compound results in increased expression of mRNA:
- ASNS, DEPP1, FABP1, GDPD3, INHBE, LSS, NUPR1, SERPINA3 (PMID 17567588)
- TMPRSS2 (PMID 32808185)

The compound results in decreased expression of mRNA:
- SLC2A3, TAGLN (PMID 17567588)
- ACE2 (PMID 32808185)

The compound results in decreased activity of protein:
- GSTP1 (PMID 15094841)

Interactions in context:
- the compound inhibits the reaction [KCNH2 protein results in increased transport of Thallium] (PMID 21158687)
- the compound inhibits the reaction [SLC22A2 protein results in increased uptake of 4-(4-dimethylaminostyryl)-1-methylpyridinium] (PMID 21599003)

Compound: Doxepin (MeSH D004316)
